Ligand: Tpsb2
Organism: Mus musculus
Protein name: Tryptase beta-2

Receptors in cell-cell communication lists:
F2rl1 (Proteinase-activated receptor 2): listed by ConnectomeDB2025, LIANA mouse consensus; inferred from the human pair; PMID 9020112